Published model iMP429_fixed: Cell Envelope Biosynthesis
Organism: an organism that the file does not name
18 reactions and 16 genes.
The model file names no subsystems; reactions are grouped by the subsystem or pathway that their identifiers have in BiGG, VMH, KEGG or MetaCyc, so a group may be only a fragment of its pathway.

1. glucosamine 1 phosphate N acetyltransferase, EC 2.3.1.157, 2.3.1.4
   Acetyl-CoA + D-Glucosamine 1-phosphate => N-Acetyl-D-glucosamine 1-phosphate + CoA + H+  (cytosol)
   Genes: stu0563

2. UDP N acetylglucosamine diphosphorylase, EC 2.7.7.23
   N-Acetyl-D-glucosamine 1-phosphate + H+ + UTP => Diphosphate + UDP-N-acetyl-D-glucosamine  (cytosol)
   Genes: stu0563

3. UDP N acetylglucosamineundecaprenylphosphate N acetylglucosamine 1 phosphate transferase
   UDP-N-acetyl-D-glucosamine + Undecaprenyl phosphate => UMP + Undecaprenyl diphospho N-acetyl-glucosamine  (cytosol)
   Genes: stu0163

4. UDP N acetylglucosamine 1 carboxyvinyltransferase, EC 2.5.1.7
   Phosphoenolpyruvate + UDP-N-acetyl-D-glucosamine => phosphate + UDP-N-acetyl-3-O-(1-carboxyvinyl)-D-glucosamine  (cytosol)
   Genes: stu1167 or stu1560

5. UDP N acetylenolpyruvoylglucosamine reductase, EC 1.3.1.98
   H+ + NADPH + UDP-N-acetyl-3-O-(1-carboxyvinyl)-D-glucosamine => NADP+ + UDP-N-acetylmuramate  (cytosol)
   Genes: stu1539

6. UDP N acetylmuramoyl L alanine synthetase, EC 6.3.2.8
   L-Alanine + ATP(4-) + UDP-N-acetylmuramate => ADP + H+ + phosphate + UDP-N-acetylmuramoyl-L-alanine  (cytosol)
   Genes: stu0239

7. UDP N acetylmuramoyl L alanyl D glutamate synthetase, EC 6.3.2.9
   ATP(4-) + D-Glutamate + UDP-N-acetylmuramoyl-L-alanine => ADP + H+ + phosphate + UDP-N-acetylmuramoyl-L-alanyl-D-glutamate  (cytosol)
   Genes: stu0731

8. UDP N acetylmuramoyl L alanyl D glutamyl meso 2 6 diaminopimelate synthetase, EC 6.3.2.13
   meso-2,6-Diaminoheptanedioate + ATP(4-) + UDP-N-acetylmuramoyl-L-alanyl-D-glutamate => ADP + H+ + phosphate + UDP-N-acetylmuramoyl-L-alanyl-D-gamma-glutamyl-meso-2,6-diaminopimelate  (cytosol)
   Genes: stu0349

9. glucose 1 phosphate thymidylyltransferase
   dTTP + D-Glucose 1-phosphate + H+ => dTDPglucose + Diphosphate  (cytosol)
   Genes: stu1244

10. dTDPglucose 4 6 dehydratase, EC 4.2.1.46
   dTDPglucose => dTDP 4 dehydro 6 deoxy D glucose + H2O  (cytosol)
   Genes: stu1242

11. dTDP 4 dehydrorhamnose 3 5 epimerase, EC 5.1.3.13
   dTDP 4 dehydro 6 deoxy D glucose <=> dTDP 4 dehydro 6 deoxy L mannose  (cytosol)
   Genes: stu1243 or stu1483

12. dTDP 4 dehydrorhamnose reductase, EC 1.1.1.133
   dTDP 6 deoxy L mannose + NADP+ <=> dTDP 4 dehydro 6 deoxy L mannose + H+ + NADPH  (cytosol)
   Genes: stu1243 or stu1483

13. glutamine fructose 6 phosphate transaminase, EC 2.6.1.16
   D-Fructose 6-phosphate + L-Glutamine => D-Glucosamine 6-phosphate + L-Glutamate  (cytosol)
   Genes: stu0873

14. phosphoglucosamine mutase, EC 5.4.2.10
   D-Glucosamine 1-phosphate <=> D-Glucosamine 6-phosphate  (cytosol)
   Genes: stu1251

15. glutamate racemase, EC 5.1.1.3
   D-Glutamate <=> L-Glutamate  (cytosol)
   Genes: stu0255

16. myo inositol 1 phosphatase, EC 3.1.3.25
   H2O + 1D-myo-Inositol 1-phosphate => myo-Inositol + phosphate  (cytosol)
   Genes: stu0999

17. undecaprenyl diphosphatase
   H2O + Undecaprenyl diphosphate => H+ + phosphate + Undecaprenyl phosphate  (cytosol)

18. UDPgalactopyranose mutase, EC 5.4.99.9
   UDPgalactose => UDP-D-galacto-1,4-furanose  (cytosol)

Genes: stu0163, stu0563, stu1244, stu0873, stu0255, stu0999, stu1251, stu1243, stu1483, stu1242, stu0349, stu1167, stu1560, stu0731, stu0239, stu1539